# Ramp3
Organism: Mus musculus
Protein name: Receptor activity-modifying protein 3

Ligands in cell-cell communication lists:
- Iapp (Islet amyloid polypeptide): listed by Cain 2020, CellTalkDB, ConnectomeDB2025, LIANA mouse consensus, NicheNet v1, OmniPath ligrecextra, Skelly 2018; inferred from the human pair; predicted; stimulation; PMID 25409149, 37537379, 24169554
- Adm2 (Protein ADM2): listed by CellTalkDB, ConnectomeDB2025, LIANA mouse consensus, NicheNet v1, OmniPath ligrecextra; inferred from the human pair; predicted; stimulation; PMID 27013657, 30139742, 29059473, 21658025, 32296767, 20596793
- Adcyap1 (Pituitary adenylate cyclase-activating polypeptide): listed by CellTalkDB, LIANA mouse consensus, NicheNet v1, OmniPath ligrecextra; predicted; PMID 23745705
- Adm (Pro-adrenomedullin): listed by ConnectomeDB2025, LIANA mouse consensus, NicheNet v1, OmniPath ligrecextra; inferred from the human pair; predicted; stimulation; PMID 12565884, 14712479, 15692146, 27013657, 30139742, 10347248, 27391260, 32296767, 11693189
- Calca (Calcitonin gene-related peptide 1): listed by ConnectomeDB2025, LIANA mouse consensus, NicheNet v1, OmniPath ligrecextra; inferred from the human pair; predicted; stimulation; PMID 12565884, 14722252, 15692146, 18599553, 30139742, 11033437, 10347248, 26423127, 11693189
- Avp (Vasopressin-neurophysin 2-copeptin): listed by LIANA mouse consensus, NicheNet v1, OmniPath ligrecextra; predicted; PMID 32196115
- Cga (Glycoprotein hormones alpha chain): listed by LIANA mouse consensus, NicheNet v1, OmniPath ligrecextra; predicted; PMID 32196115
- Crh (Corticotropin-releasing hormone): listed by LIANA mouse consensus, NicheNet v1, OmniPath ligrecextra; predicted; PMID 32196115
- Fshb (Follitropin subunit beta): listed by LIANA mouse consensus, NicheNet v1, OmniPath ligrecextra; predicted; PMID 32196115
- Ghrh (Somatoliberin): listed by LIANA mouse consensus, NicheNet v1, OmniPath ligrecextra; predicted; PMID 32196115
- Gip (Gastric inhibitory polypeptide): listed by LIANA mouse consensus, NicheNet v1, OmniPath ligrecextra; predicted; PMID 32196115
- Pomc (Pro-opiomelanocortin): listed by LIANA mouse consensus, NicheNet v1, OmniPath ligrecextra; predicted; PMID 32196115
- Pth (Parathyroid hormone): listed by LIANA mouse consensus, NicheNet v1, OmniPath ligrecextra; predicted; PMID 32196115
- Rln3 (Relaxin-3): listed by LIANA mouse consensus, NicheNet v1, OmniPath ligrecextra; predicted; PMID 32196115
- Vip (VIP peptides): listed by CellTalkDB, LIANA mouse consensus, NicheNet v1; predicted; PMID 23745705
- Calcb (Calcitonin gene-related peptide 2): listed by ConnectomeDB2025, NicheNet v1; inferred from the human pair; predicted; PMID 15692146, 18599553, 26423127
- Gcg (Pro-glucagon): listed by NicheNet v1, OmniPath ligrecextra; predicted; PMID 19886671
- Insl3 (Insulin-like 3): listed by LIANA mouse consensus, NicheNet v1; predicted
- Lhb (Lutropin subunit beta): listed by LIANA mouse consensus, NicheNet v1; predicted
- Nps (Neuropeptide S): listed by LIANA mouse consensus, OmniPath ligrecextra; PMID 32196115
- Pth2 (Tuberoinfundibular peptide of 39 residues): listed by LIANA mouse consensus, OmniPath ligrecextra; PMID 12446722
- Pthlh (Parathyroid hormone-related protein): listed by LIANA mouse consensus, NicheNet v1; predicted
- Sct (Secretin): listed by NicheNet v1, OmniPath ligrecextra; predicted; PMID 32196115
- Tshb (Thyrotropin subunit beta): listed by LIANA mouse consensus, NicheNet v1; predicted
- A0A0R4J003: listed by OmniPath ligrecextra; PMID 23745705
- A2RTV8: listed by OmniPath ligrecextra; PMID 32196115
- E9Q4F3: listed by OmniPath ligrecextra; PMID 32196115
- G3X9G6: listed by OmniPath ligrecextra; PMID 32196115
- Q5RL10: listed by OmniPath ligrecextra; PMID 32196115
- Q924X4: listed by OmniPath ligrecextra; PMID 32196115
- Rln1 (Prorelaxin 1): listed by NicheNet v1; predicted